Organism: Homo sapiens

Regulation collected from pathway and interaction resources:
MLKL (Mixed lineage kinase domain-like protein) inhibits [this gene product] [SIGNOR; PMID 10400664, 36448459]
ADIPOQ (Adiponectin) acts on [this gene product] [CellTalkDB, HuRI; PMID 32103204]
CCL4 (C-C motif chemokine 4) acts on [this gene product] [CellTalkDB, HuRI; PMID 32103204]
DAGLA complex acts on [this gene product] [CellChatDB, CellPhoneDB; PMID 15115778]
DAGLB complex acts on [this gene product] [CellChatDB, CellPhoneDB; PMID 15115778]
GRK1 (Rhodopsin kinase GRK1) acts on [this gene product] [Kinexus; PMID 10400664]
AR (Androgen receptor) regulates transcription of [this gene product] [HTRIdb; PMID 20610535]
ESR2 (Estrogen receptor beta) regulates transcription of [this gene product] [PAZAR; PMID 21235772]
STAT6 (Signal transducer and activator of transcription 6) regulates transcription of [this gene product] [PAZAR; PMID 21828071]
TRIM28 (Transcription intermediary factor 1-beta) regulates transcription of [this gene product] [PAZAR; PMID 17542650]
hsa-miR-665 targets the mRNA of [this gene product] [miRTarBase; PMID 25111814]
5281969 acts on [this gene product] [Guide2Pharma; PMID 7565624, 7605349, 8819477]
5282280 acts on [this gene product] [Guide2Pharma; PMID 7605349, 9721036]
104895 activates [this gene product] [SIGNOR; PMID 31160049]
Phosphorylation at Ser352 by MLKL [SIGNOR; PMID 10400664]; GRK1 [KEA; PMID 10400664]

Intercellular roles and location: cell surface, extracellular, intracellular, plasma membrane, plasma membrane transmembrane, receptor, transmembrane

Target: CNR2
Identifier: P34972
Protein name: Cannabinoid receptor 2